A lipid-related gene of Homo sapiens (LIPID MAPS Proteome Database).

EC Number: 3.2.1.23
Summary: This gene encodes beta-galactosidase-1, a lysosomal enzyme that hydrolyzes the terminal beta-galactose from ganglioside substrates and other glycoconjugates. Defects in this gene are the cause of GM1-gangliosidosis and Morquio B syndrome. Multiple transcript variants encoding different isoforms have been found for this gene. [provided by RefSeq, Oct 2008]
Catalytic Activity: Hydrolysis of terminal non-reducing beta-D- galactose residues in beta-D-galactosides.
Disease: GM1-gangliosidosis 1 (GM1G1) [MIM
Disease: GM1-gangliosidosis 2 (GM1G2) [MIM
Disease: GM1-gangliosidosis 3 (GM1G3) [MIM
Disease: Mucopolysaccharidosis 4B (MPS4B) [MIM
Function: Cleaves beta-linked terminal galactosyl residues from gangliosides, glycoproteins, and glycosaminoglycans.
Function: Isoform 2 has no beta-galactosidase catalytic activity, but plays functional roles in the formation of extracellular elastic fibers (elastogenesis) and in the development of connective tissue. Seems to be identical to the elastin-binding protein (EBP), a major component of the non-integrin cell surface receptor expressed on fibroblasts, smooth muscle cells, chondroblasts, leukocytes, and certain cancer cell types. In elastin producing cells, associates with tropoelastin intracellularly and functions as a recycling molecular chaperone which facilitates the secretions of tropoelastin and its assembly into elastic fibers.
Similarity: Belongs to the glycosyl hydrolase 35 family.
Subcellular Location: Isoform 1: Lysosome.
Subcellular Location: Isoform 2: Cytoplasm, perinuclear region. Note=Localized to the perinuclear area of the cytoplasm but not to lysosomes.
KEGG pathways: Lysosome
Reactome pathways: HS-GAG degradation; Keratan sulfate degradation; Sialic acid metabolism
GO function: beta-galactosidase activity (TAS); galactoside binding (IEA)
GO process: carbohydrate metabolic process (TAS); galactose catabolic process (IEA); glycosaminoglycan catabolic process (TAS); glycosaminoglycan metabolic process (TAS); glycosphingolipid metabolic process (TAS); keratan sulfate catabolic process (TAS); keratan sulfate metabolic process (TAS); small molecule metabolic process (TAS); sphingolipid metabolic process (TAS)
GO component: cytoplasm (IDA); extracellular vesicular exosome (IDA); Golgi apparatus (IDA); lysosomal lumen (TAS)
Domains: Beta-galactosidase 1-like; Galactose-binding domain-like; Glycoside hydrolase superfamily; Glycoside hydrolase, catalytic domain; Glycoside hydrolase, family 35; Glycoside hydrolase, family 35, conserved site

The entry described above is GLB1, galactosidase, beta 1 (Homo sapiens).